Curated chemical-gene interactions, Comparative Toxicogenomics Database
Organism: Rattus norvegicus

The compound results in increased expression of protein:
- Atg5, Becn1, Nlrp3 (PMID 37654027)
- Calr, Hsp90b1, Hspa5 (PMID 15049342)
- Casp3, Eif2ak3, Xbp1 (PMID 28399139)
- Atf4, Ppp1r15a (PMID 24892553)
- Ern1, Sesn2 (PMID 32740777)
- Atf6 (PMID 18477628)
- Ddit3 (PMID 19028522)
- Gpt (PMID 33527851)
- Srebf1 (PMID 23106379)
- Vegfa (PMID 28844859)

The compound results in increased expression of mRNA:
- Atf4, Hmox1, Hspa5, Ppp1r15a, Trib3 (PMID 24291486)
- Atg5, Becn1 (PMID 37654027)
- Eif2s1, Vegfa (PMID 28844859)
- Ddit3 (PMID 24892553)
- Hsp90b1 (PMID 28399139)
- Jagn1 (PMID 26882284)

The compound results in increased phosphorylation of protein:
- Mapk1, Mapk3, Mapk8, Mapk9 (PMID 21147958)
- Eif2s1, Ern1 (PMID 24892553)
- Akt1 (PMID 25398788)
- Eif2ak3 (PMID 32740777)

The compound results in increased activity of protein:
- Casp1 (PMID 37654027)
- Casp12 (PMID 18477628)
- Casp3 (PMID 19028522)
- Hnrnpa1 (PMID 23106379)
- Smpd2 (PMID 33527851)

The compound results in decreased expression of mRNA:
- Sp1, Tgfb1 (PMID 25398788)
- Calu (PMID 28399139)
- Hgf (PMID 28844859)

The compound results in decreased expression of protein:
- Alb (PMID 33527851)
- Calu (PMID 28399139)
- Hgf (PMID 28844859)

The compound results in increased cleavage of protein:
- Casp3 (PMID 24680926)
- Srebf1 (PMID 25398788)

The compound affects the localization of protein:
- Hnrnpa1 (PMID 23106379)
- Ppp2r2b (PMID 18940801)

The compound results in increased secretion of protein:
- Il18, Il1b (PMID 37654027)

The compound results in decreased phosphorylation of protein:
- Akt1 (PMID 24680926)

The compound results in increased lipidation of protein:
- Map1lc3b (PMID 37654027)

The compound results in increased splicing of mRNA:
- Xbp1 (PMID 18477628)

Interactions in context:
- the compound inhibits the reaction [acacetin results in decreased expression of AIF1 protein] (PMID 38720657)
- 2-(4-morpholinyl)-8-phenyl-4H-1-benzopyran-4-one inhibits the reaction [MT2A protein inhibits the reaction [the compound results in decreased phosphorylation of AKT1 protein]] (PMID 24680926)
- 2-(4-morpholinyl)-8-phenyl-4H-1-benzopyran-4-one inhibits the reaction [the compound results in increased phosphorylation of AKT1 protein] (PMID 25398788)
- 2-(4-morpholinyl)-8-phenyl-4H-1-benzopyran-4-one promotes the reaction [the compound results in decreased phosphorylation of AKT1 protein] (PMID 24680926)
- Wortmannin inhibits the reaction [the compound results in increased phosphorylation of AKT1 protein] (PMID 25398788)
- Tosylphenylalanyl Chloromethyl Ketone inhibits the reaction [the compound inhibits the reaction [Tretinoin results in increased activity of ALPL protein]] (PMID 10567916)
- the compound inhibits the reaction [Tretinoin results in increased activity of ALPL protein] (PMID 10567916)
- 4-phenylbutyric acid inhibits the reaction [the compound results in increased expression of ATF4 protein] (PMID 28844859)
- ATF4 protein affects the reaction [the compound results in increased expression of SESN2 protein] (PMID 32740777)
- salubrinal promotes the reaction [the compound results in increased expression of ATF4 protein] (PMID 28844859)
- the compound inhibits the reaction [acacetin results in decreased expression of ATF4 protein] (PMID 38720657)
- ibutilide inhibits the reaction [the compound results in increased expression of ATF6 protein] (PMID 28399139)
- Nicotine inhibits the reaction [the compound results in increased expression of ATF6 protein] (PMID 18477628)
- the compound inhibits the reaction [acacetin results in decreased expression of BECN1 protein] (PMID 38720657)
- ibutilide inhibits the reaction [the compound results in decreased expression of CALU mRNA] (PMID 28399139)
- ibutilide inhibits the reaction [the compound results in decreased expression of CALU protein] (PMID 28399139)
- Nicotine inhibits the reaction [the compound results in increased activity of CASP12 protein] (PMID 18477628)
- 1-Deoxynojirimycin inhibits the reaction [the compound results in increased activity of CASP3 protein] (PMID 19028522)
- HR protein inhibits the reaction [the compound results in increased activity of CASP3 protein] (PMID 20886113)
- 1-Deoxynojirimycin inhibits the reaction [the compound results in increased expression of DDIT3 protein] (PMID 19028522)
- 4-phenylbutyric acid inhibits the reaction [the compound results in increased expression of DDIT3 protein] (PMID 28844859)
- Guanabenz inhibits the reaction [the compound results in increased expression of DDIT3 protein] (PMID 24892553)
- GW 506033X inhibits the reaction [the compound results in increased expression of DDIT3 mRNA] (PMID 32574669)
- ibutilide inhibits the reaction [the compound results in increased expression of DDIT3 protein] (PMID 28399139)
- Luteolin inhibits the reaction [the compound results in increased expression of DDIT3 protein] (PMID 32407927)
- salubrinal promotes the reaction [the compound results in increased expression of DDIT3 protein] (PMID 28844859)
- TGFB1 protein inhibits the reaction [the compound results in increased expression of DDIT3 protein] (PMID 33127435)
- ursodoxicoltaurine inhibits the reaction [the compound results in increased expression of DDIT3 protein] (PMID 29027487)
- the compound inhibits the reaction [acacetin results in decreased phosphorylation of EIF2A protein] (PMID 38720657)
- 7-methyl-5-(1-((3-(trifluoromethyl)phenyl)acetyl)-2,3-dihydro-1H-indol-5-yl)-7H-pyrrolo(2,3-d)pyrimidin-4-amine inhibits the reaction [the compound results in increased phosphorylation of EIF2AK3 protein] (PMID 32740777)
- ibutilide inhibits the reaction [the compound results in increased expression of EIF2AK3 protein] (PMID 28399139)
- the compound inhibits the reaction [acacetin results in decreased phosphorylation of EIF2AK3 protein] (PMID 38720657)
- Guanabenz promotes the reaction [the compound results in increased phosphorylation of EIF2S1 protein] (PMID 24892553)
- salubrinal inhibits the reaction [the compound results in increased expression of EIF2S1 mRNA] (PMID 28844859)
- Guanabenz inhibits the reaction [the compound results in increased phosphorylation of ERN1 protein] (PMID 24892553)
- KIRA6 inhibits the reaction [the compound results in increased expression of ERN1 protein] (PMID 32740777)
- Taurodeoxycholic Acid inhibits the reaction [the compound results in increased expression of GPT protein] (PMID 33527851)
- 4-phenylbutyric acid inhibits the reaction [the compound results in decreased expression of HGF mRNA] (PMID 28844859)
- 4-phenylbutyric acid inhibits the reaction [the compound results in decreased expression of HGF protein] (PMID 28844859)
- salubrinal inhibits the reaction [the compound results in decreased expression of HGF mRNA] (PMID 28844859)
- salubrinal inhibits the reaction [the compound results in decreased expression of HGF protein] (PMID 28844859)
- HNRNPA1 mutant form inhibits the reaction [the compound results in increased expression of SREBF1 protein] (PMID 23106379)
- HR protein inhibits the reaction [the compound results in increased expression of TP53 protein] (PMID 20886113)
- ibutilide inhibits the reaction [the compound results in increased expression of HSP90B1 mRNA] (PMID 28399139)
- 4-phenylbutyric acid inhibits the reaction [the compound results in increased expression of HSPA5 mRNA] (PMID 28844859)
- Guanabenz inhibits the reaction [the compound results in increased expression of HSPA5 protein] (PMID 24892553)
- GW 506033X inhibits the reaction [the compound results in increased expression of HSPA5 mRNA] (PMID 32574669)
- ibutilide inhibits the reaction [the compound results in increased expression of HSPA5 mRNA] (PMID 28399139)
- Nicotine inhibits the reaction [the compound results in increased expression of HSPA5 protein] (PMID 18477628)
- salubrinal inhibits the reaction [the compound results in increased expression of HSPA5 mRNA] (PMID 28844859)
- Taurodeoxycholic Acid inhibits the reaction [the compound results in increased expression of HSPA5 protein] (PMID 33527851)
- ursodoxicoltaurine inhibits the reaction [the compound results in increased expression of HSPA5 protein] (PMID 29027487)
- the compound inhibits the reaction [acacetin results in decreased expression of MAP1LC3B protein] (PMID 38720657)
- Taurodeoxycholic Acid inhibits the reaction [the compound results in increased expression of and results in increased activity of PLA2G4A protein] (PMID 33527851)
- the compound results in increased expression of and results in increased activity of PLA2G4A protein (PMID 33527851)
- Taurodeoxycholic Acid inhibits the reaction [the compound results in increased expression of and results in increased activity of PTGS2 protein] (PMID 33527851)
- the compound results in increased expression of and results in increased activity of PTGS2 protein (PMID 33527851)
- 7-methyl-5-(1-((3-(trifluoromethyl)phenyl)acetyl)-2,3-dihydro-1H-indol-5-yl)-7H-pyrrolo(2,3-d)pyrimidin-4-amine inhibits the reaction [the compound results in increased expression of SESN2 protein] (PMID 32740777)
- Taurodeoxycholic Acid inhibits the reaction [the compound results in increased activity of SMPD2 protein] (PMID 33527851)
- the compound promotes the reaction [SREBF1 protein binds to TGFB1 promoter] (PMID 25398788)
- 4-phenylbutyric acid inhibits the reaction [the compound results in increased expression of VEGFA mRNA] (PMID 28844859)
- 4-phenylbutyric acid inhibits the reaction [the compound results in increased expression of VEGFA protein] (PMID 28844859)
- ibutilide inhibits the reaction [the compound results in increased expression of XBP1 protein] (PMID 28399139)
- Nicotine inhibits the reaction [the compound results in increased splicing of XBP1 mRNA] (PMID 18477628)

Effects on cell and tissue processes:
- 2-(4-morpholinyl)-8-phenyl-4H-1-benzopyran-4-one inhibits the reaction [MT2A protein inhibits the reaction [the compound results in increased apoptotic process]], in Heart, Cell Line (PMID 24680926)
- 2-(4-morpholinyl)-8-phenyl-4H-1-benzopyran-4-one promotes the reaction [the compound results in increased apoptotic process], in Heart, Cell Line (PMID 24680926)
- Bungarotoxins inhibits the reaction [Nicotine inhibits the reaction [the compound results in increased apoptotic process]], in PC12 Cells (PMID 15488331)
- CHRNA7 protein affects the reaction [Nicotine inhibits the reaction [the compound results in increased apoptotic process]], in PC12 Cells (PMID 15488331)
- Diltiazem inhibits the reaction [Nicotine inhibits the reaction [the compound results in increased apoptotic process]], in PC12 Cells (PMID 15488331)
- Nicotine inhibits the reaction [the compound results in increased apoptotic process], in PC12 Cells (PMID 15488331, 18477628)
- Nifedipine inhibits the reaction [Nicotine inhibits the reaction [the compound results in increased apoptotic process]], in PC12 Cells (PMID 15488331)
- Tubocurarine inhibits the reaction [Nicotine inhibits the reaction [the compound results in increased apoptotic process]], in PC12 Cells (PMID 15488331)
- the compound results in increased apoptotic process, in PC12 Cells (PMID 15488331, 18477628)
- the compound results in increased apoptotic process, in Heart, Cell Line (PMID 24680926)
- Guanabenz inhibits the reaction [the compound results in decreased cell population proliferation], in Myocytes, Cardiac, Cells, Cultured (PMID 24892553)
- the compound results in decreased cell population proliferation, in Myocytes, Cardiac, Cells, Cultured (PMID 24892553)
- 4-phenylbutyric acid analog inhibits the reaction [the compound results in decreased cellular metabolic process], in PC12 Cells (PMID 33661518)
- N-phenylbutanamide analog inhibits the reaction [the compound results in decreased cellular metabolic process], in PC12 Cells (PMID 33661518)
- the compound results in decreased cellular metabolic process, in PC12 Cells (PMID 33661518)
- GW 506033X inhibits the reaction [the compound results in increased cellular response to DNA damage stimulus], in PC12 Cells (PMID 32574669)
- the compound results in increased cellular response to DNA damage stimulus, in PC12 Cells (PMID 32574669)
- Taurodeoxycholic Acid inhibits the reaction [[the compound affects ceramide metabolic process] which results in increased abundance of Ceramides], in Liver (PMID 33527851)
- Taurodeoxycholic Acid inhibits the reaction [[the compound affects ceramide metabolic process] which results in increased abundance of Ceramides], in Kidney (PMID 33527851)
- the compound affects ceramide metabolic process, in Liver (PMID 33527851)
- the compound affects ceramide metabolic process, in Kidney (PMID 33527851)
- [the compound affects ceramide metabolic process] which results in increased abundance of Ceramides, in Liver (PMID 33527851)
- [the compound affects ceramide metabolic process] which results in increased abundance of Ceramides, in Kidney (PMID 33527851)
- Taurodeoxycholic Acid inhibits the reaction [[the compound affects creatinine metabolic process] which results in increased abundance of Creatinine], in Serum (PMID 33527851)
- the compound affects creatinine metabolic process, in Serum (PMID 33527851)
- [the compound affects creatinine metabolic process] which results in increased abundance of Creatinine, in Serum (PMID 33527851)
- Taurodeoxycholic Acid inhibits the reaction [the compound results in increased inflammatory response], in Liver (PMID 33527851)
- the compound results in increased inflammatory response, in Liver (PMID 29027487, 33527851)
- ursodoxicoltaurine inhibits the reaction [the compound results in increased inflammatory response], in Liver (PMID 29027487)
- the compound results in increased necrotic cell death, in Liver (PMID 29027487)
- ursodoxicoltaurine inhibits the reaction [the compound results in increased necrotic cell death], in Liver (PMID 29027487)
- the compound inhibits the reaction [acacetin results in increased negative regulation of inflammatory response], in Brain (PMID 38720657)
- the compound results in increased phospholipase A2 activity, in Liver (PMID 29027487)
- ursodoxicoltaurine inhibits the reaction [the compound results in increased phospholipase A2 activity], in Liver (PMID 29027487)
- TGFB1 protein inhibits the reaction [the compound results in increased positive regulation of apoptotic DNA fragmentation], in Myocardium, Fibroblasts (PMID 33127435)
- the compound results in increased positive regulation of apoptotic DNA fragmentation, in Myocardium, Fibroblasts (PMID 33127435)
- the compound results in increased positive regulation of collagen biosynthetic process, in Myocardium, Fibroblasts (PMID 33127435)
- TGFB1 protein inhibits the reaction [the compound results in increased positive regulation of cytolysis], in Myocardium, Fibroblasts (PMID 33127435)
- the compound results in increased positive regulation of cytolysis, in Myocardium, Fibroblasts (PMID 33127435)
- the compound results in increased prostaglandin-endoperoxide synthase activity, in Liver (PMID 29027487)
- ursodoxicoltaurine inhibits the reaction [the compound results in increased prostaglandin-endoperoxide synthase activity], in Liver (PMID 29027487)
- Taurodeoxycholic Acid inhibits the reaction [[the compound affects prostaglandin metabolic process] which results in increased abundance of Dinoprostone], in Liver (PMID 33527851)
- Taurodeoxycholic Acid inhibits the reaction [[the compound affects prostaglandin metabolic process] which results in increased abundance of Dinoprostone], in Kidney (PMID 33527851)
- the compound affects prostaglandin metabolic process, in Liver (PMID 29027487, 33527851)
- the compound affects prostaglandin metabolic process, in Kidney (PMID 33527851)
- [the compound affects prostaglandin metabolic process] which results in increased abundance of Dinoprostone, in Liver (PMID 29027487, 33527851)
- [the compound affects prostaglandin metabolic process] which results in increased abundance of Dinoprostone, in Kidney (PMID 33527851)
- ursodoxicoltaurine inhibits the reaction [[the compound affects prostaglandin metabolic process] which results in increased abundance of Dinoprostone], in Liver (PMID 29027487)
- the compound results in increased response to stress, in Hepatic Stellate Cells, Cell Line, Transformed, Endoplasmic Reticulum (PMID 28844859)
- the compound affects unsaturated fatty acid biosynthetic process, in Liver (PMID 29027487)
- [the compound affects unsaturated fatty acid biosynthetic process] which results in decreased abundance of 8,11,14-Eicosatrienoic Acid, in Liver (PMID 29027487)
- [the compound affects unsaturated fatty acid biosynthetic process] which results in decreased abundance of Arachidonic Acid, in Liver (PMID 29027487)
- [the compound affects unsaturated fatty acid biosynthetic process] which results in decreased abundance of Docosahexaenoic Acids, in Liver (PMID 29027487)
- [the compound affects unsaturated fatty acid biosynthetic process] which results in decreased abundance of Eicosapentaenoic Acid, in Liver (PMID 29027487)
- ursodoxicoltaurine inhibits the reaction [[the compound affects unsaturated fatty acid biosynthetic process] which results in decreased abundance of 8,11,14-Eicosatrienoic Acid], in Liver (PMID 29027487)
- ursodoxicoltaurine inhibits the reaction [[the compound affects unsaturated fatty acid biosynthetic process] which results in decreased abundance of Arachidonic Acid], in Liver (PMID 29027487)
- ursodoxicoltaurine inhibits the reaction [[the compound affects unsaturated fatty acid biosynthetic process] which results in decreased abundance of Docosahexaenoic Acids], in Liver (PMID 29027487)
- ursodoxicoltaurine inhibits the reaction [[the compound affects unsaturated fatty acid biosynthetic process] which results in decreased abundance of Eicosapentaenoic Acid], in Liver (PMID 29027487)

Compound: Tunicamycin (MeSH D014415)
